Phosphatidylglycerophosphate (dituberculostearoyl, C19:0) (cpd16012) in ModelSEED biochemistry

formula C44H86O13P2, charge -2, mass 884.0

BiGG pgp190

Formed in:
- Glycerol-3-phosphate + cdp diacylglycerol (C19:0, C19:0) <=> CMP + Phosphatidylglycerophosphate (dituberculostearoyl, C19:0) (rxn10704)
Consumed in:
- H2O + Phosphatidylglycerophosphate (dituberculostearoyl, C19:0) <=> Phosphate + H+ + Phosphatidylglycerol (dimethylstearoyl, C19:0) (rxn10714)